very-long-chain enoyl-CoA reductase
KEGG ortholog K10258
Symbol: TER, TSC13, CER10
EC: 1.3.1.93

Reactions catalysed
  (2E)-Octadecenoyl-CoA + NADPH + H+ <=> Stearoyl-CoA + NADP+ (R07761)
  trans-2,3-Dehydroacyl-CoA + NADPH + H+ <=> Long-chain acyl-CoA + NADP+ (R09449)
  Very-long-chain acyl-CoA + NADP+ <=> Very-long-chain trans-2,3-dehydroacyl-CoA + NADPH + H+ (R10828)

Pathways
  Fatty acid elongation (map00062)
  Biosynthesis of unsaturated fatty acids (map01040)
  Metabolic pathways (map01100)
  Biosynthesis of secondary metabolites (map01110)
  Fatty acid metabolism (map01212)

Modules
  Fatty acid elongation in endoplasmic reticulum (M00415)

Diseases
  Autosomal recessive intellectual developmental disorder (H00768)

Functional classification
  KEGG Orthology (KO) > Brite Hierarchies > Protein families: metabolism > Lipid biosynthesis proteins
  Enzymes > 1. Oxidoreductases > 1.3  Acting on the CH-CH group of donors > 1.3.1  With NAD+ or NADP+ as acceptor > 1.3.1.93  very-long-chain enoyl-CoA reductase
  Lipid biosynthesis proteins > Fatty acid synthase > Component type

Genes in model organisms
  Homo sapiens (human): TECR
  Mus musculus (house mouse): Tecr
  Drosophila melanogaster (fruit fly): Sc2
  Caenorhabditis elegans (nematode): art-1
  Saccharomyces cerevisiae (budding yeast): TSC13
  Arabidopsis thaliana (thale cress): CER10
  Rattus norvegicus (rat): Tecr, Tecrl2
  Danio rerio (zebrafish): tecrb, tecrl2b, tecra, tecrl2a
  Schizosaccharomyces pombe (fission yeast): tsc13
  Oryza sativa japonica (Japanese rice): 4324516

References
  Kohlwein SD et al. Tsc13p is required for fatty acid elongation and localizes to a novel structure at the nuclear-vacuolar interface in Saccharomyces cerevisiae. Mol Cell Biol 21:109-25 (2001) doi:10.1128/MCB.21.1.109-125.2001
  Gable K et al. Functional characterization of the Arabidopsis thaliana orthologue of Tsc13p, the enoyl reductase of the yeast microsomal fatty acid elongating system. J Exp Bot 55:543-5 (2004) doi:10.1093/jxb/erh061
  Moon YA and Horton JD. Identification of two mammalian reductases involved in the two-carbon fatty acyl elongation cascade. J Biol Chem 278:7335-43 (2003) PMID:12482854 [H.sapiens]
